Key genes in tumorigenesis
Identification of potential hub biomarkers for gastric high-grade intraepithelial neoplasia early diagnosis: evidence from gene expression profiles and pathological characters. Dan Yu, et al. Transl Cancer Res. 2026 Feb 26;15(3). PMC13067178, F7

Role of key genes in tumorigenesis. (A) This pathway is initiated by MAPK cascades and facilitated. ERK, JNK, and p38 constitute three distinct groups of MAPKs. ERK is activated by MEK1 and MEK2, JNK by MKK4 and MKK7, and p38 by MKK3 and MKK6. Once activated, MAPKs regulate the transcription of downstream transcription factors FOSB and JUN genes while enhancing the expression of AP-1 complex. When activated by AP-1 and other related cytokines, they are essential for controlling diverse physiological processes such as gene expression regulation, cell proliferation and death promotion, facilitation of cell differentiation and movement in response to cytokines or growth factors or harmful stimuli; additionally inducing oncogenic transformation. (B) Cancer cells primarily rely on glycolysis for energy production, facilitated by LDHC, which also leads to excessive lactate generation. This lactate is exported to TME through MCT, enabling cancer cells to maintain an acidic microenvironment that promotes immunosuppression and immune evasion. FH, fumarate hydratase; FOSB, FBJ murine osteosarcoma viral oncogene homolog B; IDH, isocitrate dehydrogenase; LDHC, lactate dehydrogenase C; MCT, monocarboxylate transporter 1; SDH, succinate dehydrogenase; TME, tumor microenvironment

Text mining of the figure suggests these Homo sapiens genes: MAPK1, MAPK3, MAPK8, MAPK9, MAPK10, CRK, MAPK14, AIMP2, GRAP2, AHSA1, POLDIP2, MAPK11, MAPK12, MAPK13, JUN, JUNB, JUND, FOS, FOSB, TH, SARDH, SDHB, SORD, SDS
